MNXR168646: reaction in the MetaNetX namespace

Reaction: H(+) + NADPH + prostaglandin D2-ethanolamide = 11beta-prostaglandin F2-ethanolamide + NADP(+)
Mass and charge balanced.
Compounds:
- H(+) (MNXM1; mnx:PROTON), H, charge 1, SMILES [H+]
- NADPH (MNXM738702; chebi:57783), C21H26N7O17P3, charge -4, SMILES NC(=O)C1=CN([C@@H]2O[C@H](COP(=O)([O-])OP(=O)([O-])OC[C@H]3O[C@@H](N4C=NC5=C4N=CN=C5N)[C@H](OP(=O)([O-])[O-])[C@@H]3O)[C@@H](O)[C@H]2O)C=CC1
- prostaglandin D2-ethanolamide (MNXM74691; chebi:85174), C22H37NO5, charge 0, SMILES CCCCC[C@H](O)/C=C/[C@H]1C(=O)C[C@H](O)[C@@H]1C/C=C\CCCC(=O)NCCO
- 11beta-prostaglandin F2-ethanolamide (MNXM33213; chebi:85175), C22H39NO5, charge 0, SMILES CCCCC[C@H](O)/C=C/[C@@H]1[C@@H](C/C=C\CCCC(=O)NCCO)[C@@H](O)C[C@@H]1O
- NADP(+) (MNXM5; chebi:58349), C21H25N7O17P3, charge -3, SMILES NC(=O)C1=CC=C[N+]([C@@H]2O[C@H](COP(=O)([O-])OP(=O)([O-])OC[C@H]3O[C@@H](N4C=NC5=C4N=CN=C5N)[C@H](OP(=O)([O-])[O-])[C@@H]3O)[C@@H](O)[C@H]2O)=C1

The same reaction in each source database:
- Rhea 45308: prostaglandin D2-ethanolamide + NADPH + H(+) = 11beta-prostaglandin F2-ethanolamide + NADP(+)
